Trehalose metabolism in Propionibacterium freudenreichii (Cardoso et al., ; Ruhal and Choudhury, )
Trends in bacterial trehalose metabolism and significant nodes of metabolic pathway in the direction of trehalose accumulation. Rohit Ruhal, et al. Microb Biotechnol. 2013 Sep;6(5):493-502. PMC3918152, F5

Trehalose metabolism in Propionibacterium freudenreichii (Cardoso et al., ; Ruhal and Choudhury, ).
